LINGO1: pathway-derived functional interactions
Reactome functional interaction network. Organism: Homo sapiens.

- LINGO1 is functionally linked, without direction, to [same complex, shared input] ARHGDIA, MAG, NGFR, OMG, RHOA, RTN4, RTN4R.